Relations of Homo sapiens RNU6-659P in Comparative Toxicogenomics Database, through Pathway Commons

RNU6-659P is affected by Didecyldimethylammonium [PMID 32763356].